MNXR96218: Beta-carotene hydroxylase

Reaction: all-trans-beta-carotene + O2 + NADPH = NADP(+) + Beta-Cryptoxanthin + H2O
Not balanced or not checked.
Compounds:
- all-trans-beta-carotene (MNXM1108250; chebi:17579), C40H56, charge 0, SMILES CC1=C(/C=C/C(C)=C/C=C/C(C)=C/C=C/C=C(C)/C=C/C=C(C)/C=C/C2=C(C)CCCC2(C)C)C(C)(C)CCC1
- O2 (MNXM735438; chebi:15379), O2, charge 0, SMILES O=O
- NADPH (MNXM738702; chebi:57783), C21H26N7O17P3, charge -4, SMILES NC(=O)C1=CN([C@@H]2O[C@H](COP(=O)([O-])OP(=O)([O-])OC[C@H]3O[C@@H](N4C=NC5=C4N=CN=C5N)[C@H](OP(=O)([O-])[O-])[C@@H]3O)[C@@H](O)[C@H]2O)C=CC1
- NADP(+) (MNXM5; chebi:58349), C21H25N7O17P3, charge -3, SMILES NC(=O)C1=CC=C[N+]([C@@H]2O[C@H](COP(=O)([O-])OP(=O)([O-])OC[C@H]3O[C@@H](N4C=NC5=C4N=CN=C5N)[C@H](OP(=O)([O-])[O-])[C@@H]3O)[C@@H](O)[C@H]2O)=C1
- Beta-Cryptoxanthin (MNXM729608; biggM:bcryptox)
- H2O (WATER; mnx:WATER), H2O, charge 0, SMILES [H]O[H]

The same reaction in each source database:
- BiGG BCAROH (Beta-carotene hydroxylase): H2O H2O + Beta-Cryptoxanthin + Nicotinamide adenine dinucleotide phosphate = H+ + O2 O2 + Beta-Carotene + Nicotinamide adenine dinucleotide phosphate - reduced
- BiGG BCAROHX (Beta-carotene hydroxylase): H2O H2O + Nicotinamide adenine dinucleotide phosphate + Beta-Cryptoxanthin = H+ + Nicotinamide adenine dinucleotide phosphate - reduced + O2 O2 + Beta-Carotene
